MNXR160243: Phosphatidate phosphatase (20:5(5Z,8Z,11Z,14Z,17Z)/16:1(9Z))

Reaction: 1,2-Diacyl-sn-glycerol(20:5(5Z,8Z,11Z,14Z,17Z)/16:1(9Z)) (MNXM1091564) + phosphate (MNXM9) = 1-5,8,11,14,17-eicosapentaenoyl-2-9-hexadecenoyl-sn-glycerol-3-phosphate (MNXM1093574) + H2O (WATER)
Not balanced or not checked.
Compounds:
- 1,2-Diacyl-sn-glycerol(20:5(5Z,8Z,11Z,14Z,17Z)/16:1(9Z)) (MNXM1091564; biggM:12dgr205n31619Z)
- phosphate (MNXM9; chebi:43474), HO4P, charge -2, SMILES [H]OP(=O)([O-])[O-]
- 1-5,8,11,14,17-eicosapentaenoyl-2-9-hexadecenoyl-sn-glycerol-3-phosphate (MNXM1093574; biggM:pa205n31619Z)
- H2O (WATER; mnx:WATER), H2O, charge 0, SMILES [H]O[H]

The same reaction in each source database:
- BiGG PAPA_EPA_HDE_c (Phosphatidate phosphatase (20:5(5Z,8Z,11Z,14Z,17Z)/16:1(9Z))): Phosphate + 1,2-Diacyl-sn-glycerol(20:5(5Z,8Z,11Z,14Z,17Z)/16:1(9Z)) = H2O H2O + 1-5,8,11,14,17-eicosapentaenoyl-2-9-hexadecenoyl-sn-glycerol-3-phosphate
- BiGG PAPA_EPA_HDE_h (Phosphatidate phosphatase(20:5(5Z,8Z,11Z,14Z,17Z)/16:1(9Z)) chloroplast): Phosphate + 1,2-Diacyl-sn-glycerol(20:5(5Z,8Z,11Z,14Z,17Z)/16:1(9Z)) = H2O H2O + 1-5,8,11,14,17-eicosapentaenoyl-2-9-hexadecenoyl-sn-glycerol-3-phosphate
